SynGO synapse annotation of Bdnf
Organism: Mus musculus
Type: Gene Ontology causal activity model
Rationale: Fig.1: "Syt-IV is targeted to BDNF-containing vesicles" Fig.2: "Activity-induced syt-IV and BDNF colocalize and traffic together" Fig.7: "Syt-IV modulates presynaptic function via regulation of post-synaptic BDNF release" Note, postsynaptic release dependent on SYT4. Tested using soluble TrkB (the BDNF receptor) to scavenge released BDNF. Fig.8: "Syt-IV knockouts have enhanced LTP due to excess BDNF release". Experimental description: "Hippocampi were isolated from P1-3 mice or E18-19 rats and plated at 25,000-50,000 cells/cm2 on poly-lysine"
Gene products: Bdnf

Annotated activities:
1. activity of Bdnf [PMID 19448629]
   part of: trans-synaptic signaling by BDNF, modulating synaptic transmission (occurs in glutamatergic synapse (part of hippocampal formation)) [PMID 19448629]